CellML model, repository biosimulations/biosimulations-physiome: Guyton Model: Antidiuretic Hormone

Publication: PMID 4334846

This is a CellML 1.1 version of the Antidiuretic Hormone Module of the Guyton Circulation model. To run, click on "Solve using OpenCell" and all dependent files and components will be imported. To run offline, please download all files from the workspace into the same directory and open "antidiuretic_hormone_parent.cellml" in OpenCell.
This CellML model has been validated. Due to the differences between procedural code (in this case C-code) and declarative languages (CellML), some aspects of the original model were not able to be encapsulated by the CellML model (such as the damping of variables). This may effect the transient behaviour of the model, however the steady-state behaviour would remain the same. The equations in this file and the steady-state output from the model conform to the results from the MODSIM program.
Arthur Guyton (1919-2003) was an American physiologist who became famous for his 1950s experiments in which he studied the physiology of cardiac output and its relationship with the peripheral circulation. The results of these experiments challenged the conventional wisdom that it was the heart itself that controlled cardiac output. Instead Guyton demonstrated that it was the need of the body tissues for oxygen which was the real regulator of cardiac output. The "Guyton Curves" describe the relationship between right atrial pressures and cardiac output, and they form a foundation for understanding the physiology of circulation.
The Guyton model of fluid, electrolyte, and circulatory regulation is an extensive mathematical model of human circulatory physiology, capable of simulating a variety of experimental conditions, and contains a number of linked subsystems relating to circulation and its neuroendocrine control.
This is a CellML translation of the Guyton model of the regulation of the circulatory system. The complete model consists of separate modules each of which characterise a separate physiological subsystems. The Circulation Dynamics is the primary system, to which other modules/blocks are connected. The other modules characterise the dynamics of the kidney, electrolytes and cell water, thirst and drinking, hormone regulation, autonomic regulation, cardiovascular system etc, and these feedback on the central circulation model. The CellML code in these modules is based on the C code from the programme C-MODSIM created by Dr Jean-Pierre Montani.
This particular CellML model describes antidiuretic hormone and its control functions. This section calculates the control of antidiuretic hormone secretion and also calculates multiplier factors for control of other aspects of circulatory function by antidiuretic hormone. The major factors that are considered to affect the rate of antidiuretic hormone secretion are (1) a feedback effect of osmotic concentration in the extracellular fluids as determined from the concentration of sodium (CNA), and (2) a feedback effect of arterial pressure (PA).
There are several publications referring to the Guyton model. One of these papers is cited below:
Circulation: Overall Regulation, A.C. Guyton, T.G. Coleman, and H.J. Granger, 1972, Annual Review of Physiology , 34, 13-44. PubMed ID: 4334846

Component input_values
  values: CNA = 142.035 monovalent mEq per litre, PA1 = 103.525 mmHg